# dihydrofolate reductase (trimethoprim resistance protein)
KEGG ortholog K19643
Symbol: dfrA10, dfr10
EC: 1.5.1.3

## Reactions catalysed
  Tetrahydrofolate + NAD+ <=> Dihydrofolate + NADH + H+ (R00936)
  Tetrahydrofolate + 2 NAD+ <=> Folate + 2 NADH + 2 H+ (R00937)
  Tetrahydrofolate + NADP+ <=> Dihydrofolate + NADPH + H+ (R00939)
  Tetrahydrofolate + 2 NADP+ <=> Folate + 2 NADPH + 2 H+ (R00940)
  Dihydrofolate + NAD+ <=> Folate + NADH + H+ (R02235)
  Dihydrofolate + NADP+ <=> Folate + NADPH + H+ (R02236)

## Pathways
  One carbon pool by folate (map00670)
  Folate biosynthesis (map00790)
  Metabolic pathways (map01100)

## Functional classification
  KEGG Orthology (KO) > Brite Hierarchies > Protein families: signaling and cellular processes > Antimicrobial resistance genes
  Enzymes > 1. Oxidoreductases > 1.5  Acting on the CH-NH group of donors > 1.5.1  With NAD+ or NADP+ as acceptor > 1.5.1.3  dihydrofolate reductase
  Antimicrobial resistance genes > Gene variants > Trimethoprim resistance genes > Dihydrofolate reductases
  Antimicrobial resistance: KEGG signatures [br01600.html] > Signature KOs for antimicrobial resistance

## Cross-references
  COG: COG0262
  GO: 0004146

## References
  Parsons Y et al. A new trimethoprim resistance gene, dhfrX, in the In7 integron of plasmid pDGO100. Antimicrob Agents Chemother 35:2436-9 (1991) PMID:1804022
  Partridge SR and Hall RM. In34, a complex In5 family class 1 integron containing orf513 and dfrA10. Antimicrob Agents Chemother 47:342-9 (2003) doi:10.1128/AAC.47.1.342-349.2003
